OptFlux repository model iAP358: Galactose metabolism
Organism: an organism that the file does not name
10 reactions.

reaction | equation | compartment | EC | gene rule | PMID
galM_1: galM | D-galactose <-> beta-D-galactose | cytoplasm | - | - | -
galK_1: galK | ATP + D-galactose -> ADP + alpha-D-galactose 1-phosphate | cytoplasm | - | - | -
galT_1: galT | alpha-D-galactose 1-phosphate + UTP -> UDP-galactose + diphosphate | cytoplasm | - | - | -
ycbD_1: ycbD | UDP-galactose <-> UDP-glucose | cytoplasm | - | - | -
galE_1: galE | UDP-galactose <-> UDP-glucose | cytoplasm | - | - | -
hasC_1: hasC | UTP + D-glucose 1-phosphate <-> diphosphate + UDP-glucose | cytoplasm | - | - | -
unk_10: unk | D-galactose 6-phosphate <-> D-tagatose 6-phosphate | cytoplasm | - | - | -
lacC_1: lacC | ATP + D-tagatose 6-phosphate <-> D-tagatose 1,6-bisphosphate + ADP | cytoplasm | - | - | -
unk_11: unk | D-tagatose 1,6-bisphosphate <-> glycerone phosphate + D-glyceraldehyde 3-phosphate | cytoplasm | - | - | -
femD_1: femD | D-glucose 1-phosphate <-> D-glucose 6-phosphate | cytoplasm | - | - | -